References for The Listeria Phage A118 Holin (Hol118) Family (TC 1.E.21)
============================================================

Kuo, C.Y., S. Sinha, J.A. Jazayeri, and C.W. Pouton. (2009). A stably engineered, suicidal strain of listeria monocytogenes delivers protein and/or DNA to fully differentiated intestinal epithelial monolayers. Mol Pharm 6: 1052-1061.
Vukov, N., I. Moll, U. Bläsi, S. Scherer, and M.J. Loessner. (2003). Functional regulation of the Listeria monocytogenes bacteriophage A118 holin by an intragenic inhibitor lacking the first transmembrane domain. Mol. Microbiol. 48: 173-186.